MNXR173416: Acylneuraminyl hydrolase

Reaction: N-acetyl-beta-neuraminate (MNXM1106047) + a ganglioside GT1b (d18:1(4E)) (MNXM732820) = a ganglioside GQ1b (d18:1(4E)) (MNXM3909) + H2O (WATER)
Not balanced or not checked.
EC numbers: 3.2.1.18 (exo-alpha-sialidase)

The same reaction in each source database:
- ModelSEED rxn15516 (Acylneuraminyl hydrolase; R05115): GT1b + N-Acetyl-beta-neuraminate = H2O + GQ1
